kif15 (ZFIN:ZDB-GENE-050622-16)
Organism: Danio rerio
Type: Gene Ontology causal activity model

Annotated activities:
- kif15 acts causally upstream of or within regulation of axon extension [mutant phenotype: PMID 25250533]